MNXR106157: Resistance-Nodulation-Cell Division (RND)

Reaction: hydrogencarbonate (MNXM1094693) [side 1] + Glutathionyl-leuc4 (MNXM162246) [side 1] + prostaglandin A2 (MNXM7702) [side 2] = hydrogencarbonate (MNXM1094693) [side 2] + Glutathionyl-leuc4 (MNXM162246) [side 2] + prostaglandin A2 (MNXM7702) [side 1]
Mass and charge balanced. Transport between compartments.
Compounds:
- hydrogencarbonate (MNXM1094693; chebi:17544), CHO3, charge -1, SMILES [H]OC(=O)[O-]
- Glutathionyl-leuc4 (MNXM162246; biggM:HC02199)
- prostaglandin A2 (MNXM7702; chebi:133370), C20H29O4, charge -1, SMILES CCCCC[C@H](O)/C=C/[C@H]1C=CC(=O)[C@@H]1C/C=C\CCCC(=O)[O-]
EC numbers: 2.A.60.1.5

The same reaction in each source database:
- BiGG r2260 (Resistance-Nodulation-Cell Division (RND)): Bicarbonate [extracellular] + Glutathionyl-leuc4 [extracellular] + Prostaglandin A2 [cytosol] = Bicarbonate [cytosol] + Glutathionyl-leuc4 [cytosol] + Prostaglandin A2 [extracellular]
